Heme A synthase (gene CTAA, UniProt Q4L5C9, HMDBP14062); also called HAS, Cytochrome aa3-controlling protein

Organism: Staphylococcus haemolyticus JCSC1435
EC: 1.17.99.9
Specific function: Catalyzes the oxidation of the C8 methyl side group on heme O porphyrin ring into a formyl group.
Domains: COX15-CtaA (PF02628)

Pathways:
Biosynthesis of cofactors (map01240); Biosynthesis of secondary metabolites (map01110); heme A biosynthesis; Oxidative phosphorylation (map00190); Porphyrin and chlorophyll metabolism (map00860); Two-component system (map02020)

Gene Ontology:
Biological process: heme a biosynthetic process
Cellular component: integral to membrane; plasma membrane
Molecular function: oxidoreductase activity, acting on the CH-CH group of donors

References:
PMID 16237012